2-deoxy-D-ribose 1-phosphate degradation in Streptococcus pyogenes serotype M12 (strain MGAS2096)

Class: Carbohydrate degradation

Sub-pathway: D-glyceraldehyde 3-phosphate and acetaldehyde from 2-deoxy-alpha-D-ribose 1-phosphate
Step 1 of 2: Phosphopentomutase, gene deoB (MGAS2096_Spy0768), UniProt Q1JC88, EC 5.4.2.7
  2-deoxy-alpha-D-ribose 1-phosphate = 2-deoxy-D-ribose 5-phosphate [RHEA:27658]
  alpha-D-ribose 1-phosphate = D-ribose 5-phosphate [RHEA:18793]
  Cofactors: Mn(2+)
  Location: Cytoplasm
  Function: Isomerase that catalyzes the conversion of deoxy-ribose 1-phosphate (dRib-1-P) and ribose 1-phosphate (Rib-1-P) to deoxy-ribose 5-phosphate (dRib-5-P) and ribose 5-phosphate (Rib-5-P), respectively.
  Evidence for the pathway: by sequence model
Step 2 of 2: Deoxyribose-phosphate aldolase, gene deoC (MGAS2096_Spy1610), UniProt Q1J9Z9, EC 4.1.2.4
  2-deoxy-D-ribose 5-phosphate = D-glyceraldehyde 3-phosphate + acetaldehyde [RHEA:12821]
  Location: Cytoplasm
  Evidence for the pathway: by sequence model
